Organism: Candida albicans SC5314
Source: YEASTRACT+
Targets: 5 genes: 0 with DNA binding evidence, 5 with expression evidence, 0 with both
Sign: positive means that the factor raises the gene's expression

RT-PCR - wt vs TF mutant (indirect evidence; PMID 30252918). Strain SN152. Condition: Growth under flow conditions at 37.C. Genes negatively regulated (5):
ECE1, HWP1, HYR1, PGA10, SAP5

RT-PCR - wt vs TF mutant (indirect evidence; PMID 30252918). Strain SN152. Condition: Growth under static conditions at 37.C. Genes negatively regulated (4):
ECE1, HWP1, HYR1, PGA10

Regulon: SLF1 regulon
Systematic name: C3_06780C_A
Product: Slf1p
